Co(I)-[dimethylamine-specific corrinoid protein] (cpd42098) in ModelSEED biochemistry

Formed in:
- CoM + methyl-Co(III)-[dimethylamine-specific corrinoid protein] <=> H+ + Methyl CoM + Co(I)-[dimethylamine-specific corrinoid protein] (rxn52042)
- H2O + ATP + Donor-H2 + 2 Co(II)-[dimethylamine-specific corrinoid protein] <=> ADP + Phosphate + 3 H+ + Sulfur-Acceptors + 2 Co(I)-[dimethylamine-specific corrinoid protein] (rxn55958)
Consumed in:
- H+ + (CH3)2NH + Co(I)-[dimethylamine-specific corrinoid protein] <=> Methanamine + methyl-Co(III)-[dimethylamine-specific corrinoid protein] (rxn51336)